L-aspartate(out) + phosphate(in) + H(+)(in) = L-aspartate(in) + phosphate(out) + H(+)(out)
Rhea reaction RHEA:73307

Left side:
- L-aspartate [L-aspartate(1−)] (outside): CHEBI:29991; formula C4H6NO4, charge -1; SMILES [NH3+][C@@H](CC(=O)[O-])C(=O)[O-]
- phosphate [hydrogenphosphate] (inside): CHEBI:43474; formula HO4P, charge -2; SMILES O=P([O-])([O-])O
- H(+) [hydron] (inside): CHEBI:15378; formula H, charge 1; SMILES [H+]
Right side:
- L-aspartate [L-aspartate(1−)] (inside): CHEBI:29991; formula C4H6NO4, charge -1; SMILES [NH3+][C@@H](CC(=O)[O-])C(=O)[O-]
- phosphate [hydrogenphosphate] (outside): CHEBI:43474; formula HO4P, charge -2; SMILES O=P([O-])([O-])O
- H(+) [hydron] (outside): CHEBI:15378; formula H, charge 1; SMILES [H+]
Reaction SMILES (left to right): [NH3+][C@@H](CC(=O)[O-])C(=O)[O-].O=P([O-])([O-])O.[H+]>>[NH3+][C@@H](CC(=O)[O-])C(=O)[O-].O=P([O-])([O-])O.[H+]
Status: approved, transport across a membrane, chemically balanced.

Enzymes curated in Swiss-Prot (9 proteins, 9 organisms):
- Homo sapiens (Human): UCP2, Dicarboxylate carrier SLC25A8 (P55851; experimental; PMID:24395786)
- Bos taurus (Bovine): UCP2, Dicarboxylate carrier UCP2 (Q3SZI5; by similarity)
- Canis lupus familiaris (Dog) (Canis familiaris): UCP2, Dicarboxylate carrier UCP2 (Q9N2J1; by similarity)
- Cyprinus carpio (Common carp): ucp2, Dicarboxylate carrier UCP2 (Q9W725; by similarity)
- Danio rerio (Zebrafish) (Brachydanio rerio): ucp2, Dicarboxylate carrier UCP2 (Q9W720; by similarity)
- Mus musculus (Mouse): Ucp2, Dicarboxylate carrier UCP2 (P70406; by similarity)
- Pongo abelii (Sumatran orangutan) (Pongo pygmaeus abelii): UCP2, Dicarboxylate carrier UCP2 (Q5R5A8; by similarity)
- Rattus norvegicus (Rat): Ucp2, Dicarboxylate carrier UCP2 (P56500; by similarity)
- Sus scrofa (Pig): UCP2, Dicarboxylate carrier UCP2 (O97562; by similarity)

Literature: PMID:24395786
